# Angiotensin (1-7)
KEGG compound C15850

Properties:
  Formula: C41H62N12O11
  Exact mass: 898.4661
  Mol weight: 899.00
  Sequence: Asp Arg Val Tyr Ile His Pro
  Type: Peptide
  Organism: Homo sapiens

Reactions:
  Angiotensin II + H2O <=> Angiotensin (1-7) + L-Phenylalanine (R09535, EC 3.4.17.23)

Pathways:
  Renin-angiotensin system (map04614)
  Coronavirus disease - COVID-19 (map05171)

Classification:
  Bioactive peptides > Cardiovascular peptides > Angiotensin

Cross-references:
  CAS: 51833-78-4
  PubChem: 47205170
  ChEBI: 55438
  J-GLOBAL: J285.101F
